paraherquamide biosynthetic gene cluster from Penicillium fellutanum (MIBiG BGC0000819)

Organism: Penicillium fellutanum (NCBI taxon 70095)
Biosynthetic class: NRPS, Type I (release by reductive release); other ('Alkaloid')
Locus: JQ708195.1
Annotation: completeness complete, quality questionable.

Compounds
- paraherquamide: C28H35N3O5, 493.2577 Da; SMILES CN1C(=O)[C@]23C[C@H]4C(C)(C)[C@@]5(C[C@]14CN2CC[C@@]3(C)O)C(=O)NC1=C2OC=CC(C)(C)OC2=CC=C51; database ids npatlas:NPA03590

Swiss-Prot refers to a different, extended gene sequence for gene phqN (https://www.uniprot.org/uniprotkb/L0E172/history)

Genes, in cluster order
- phqA (AGA37268.1; 405 aa, + strand): prenyltransferase. predicted role: biosynthetic; domains dmat
- phqB (AGA37269.1; 2449 aa, - strand): NRPS. predicted role: biosynthetic; domain order AMP-binding - Condensation_DCL - AMP-binding - TD
- phqC (AGA37270.1; 353 aa, + strand): 2OG-Fe(II)-oxygenase. predicted role: biosynthetic, additional; domains 2OG-FeII_Oxy
- phqD (AGA37271.1; 322 aa, - strand): pyrroline-5-carboxylate reductase
- phqE (AGA37272.1; 265 aa, + strand): short chain dehydrogenase. predicted role: biosynthetic, additional
- phqF (AGA37273.1; 411 aa, + strand): efflux pump. predicted role: transport
- phqG (AGA37274.1; 338 aa, + strand): negative regulator. predicted role: other
- phqH (AGA37275.1; 602 aa, + strand): oxidoreductase. predicted role: biosynthetic, additional
- phqI (AGA37276.1; 462 aa, - strand): prenyltransferase. predicted role: biosynthetic; domains dmat
- phqJ (AGA37277.1; 406 aa, + strand): prenyltransferase. predicted role: biosynthetic; domains dmat
- phqK (AGA37278.1; 459 aa, - strand): FAD monooxygenase. predicted role: other
- phqL (AGA37279.1; 563 aa, - strand): P450 monooxygenase. predicted role: biosynthetic, additional; domains p450
- phqM (AGA37280.1; 536 aa, - strand): P450 monooxygenase. predicted role: biosynthetic, additional; domains p450
- phqN (AGA37281.1; 292 aa, - strand): methyltransferase. predicted role: biosynthetic, additional; domain order oMT
- phqO (AGA37282.1; 436 aa, + strand): P450 monooxygenase. predicted role: biosynthetic, additional; domains p450

Assembly line
Module 1 on phqB (NRPS type1): condensation (LCL) - adenylation selecting 4S-methylproline [Structure-based inference]
Module 2 on phqB (NRPS type1): adenylation selecting tryptophan [Structure-based inference]

References: PMID 23213353, PMID 31904957